Organisms with evidence: Homo sapiens
Source: MetaCyc
The source copy stores no step order; order and directions below are inferred from shared metabolites.

Reaction steps:
1. malonyl-CoA + cerotoyl-CoA + H+ => 3-oxooctacosanoyl-CoA + CO2 + coenzyme A (EC 2.3.1.199)
   enzyme: 3-oxooctacosanoyl-CoA synthase [Homo sapiens], encoded by ELOVL4 (Q9GZR5); located in endoplasmic reticulum, membrane
2. 3-oxooctacosanoyl-CoA + NADPH + H+ => (3R)-3-hydroxyoctacosanoyl-CoA + NADP+ (EC 1.1.1.330)
   enzyme: 3-oxooctacosanoyl-CoA reductase [Homo sapiens], encoded by HSD17B12 (Q53GQ0); located in endoplasmic reticulum membrane, endoplasmic reticulum
3. (3R)-3-hydroxyoctacosanoyl-CoA => trans-octacos-2-enoyl-CoA + H2O (EC 4.2.1.134)
   enzyme: enoyl-CoA hydratase (peroxisomal multifunctional enzyme type 2), gene not recorded
4. trans-octacos-2-enoyl-CoA + NADPH + H+ => octacosanoyl-CoA + NADP+ (EC 1.3.1.93)
   enzyme: trans-octacos-2-enoyl-CoA reductase [Homo sapiens], encoded by TECR (Q9NZ01); located in endoplasmic reticulum membrane, endoplasmic reticulum, cytoplasm
5. malonyl-CoA + octacosanoyl-CoA + H+ => 3-oxotriacontanoyl-CoA + CO2 + coenzyme A (EC 2.3.1.199)
   enzyme: 3-oxotriacontanoyl-CoA synthase [Homo sapiens], encoded by ELOVL4 (Q9GZR5); located in endoplasmic reticulum, membrane
6. 3-oxotriacontanoyl-CoA + NADPH + H+ => (3R)-3-hydroxytriacontanoyl-CoA + NADP+ (EC 1.1.1.330)
   enzyme: 3-oxotriacontanoyl-CoA reductase [Homo sapiens], encoded by HSD17B12 (Q53GQ0); located in endoplasmic reticulum membrane, endoplasmic reticulum
7. (3R)-3-hydroxytriacontanoyl-CoA => trans-triaconta-2-enoyl-CoA + H2O (EC 4.2.1.134)
   enzyme: enoyl-CoA hydratase (peroxisomal multifunctional enzyme type 2), gene not recorded
8. trans-triaconta-2-enoyl-CoA + NADPH + H+ => triacontanoyl-CoA + NADP+ (EC 1.3.1.93)
   enzyme: very-long-chain enoyl-CoA reductase, gene not recorded
9. malonyl-CoA + triacontanoyl-CoA + H+ => 3-oxodotriacontanoyl-CoA + CO2 + coenzyme A (EC 2.3.1.199)
   enzyme: 3-oxodotriacontanoyl-CoA synthase [Homo sapiens], encoded by ELOVL4 (Q9GZR5); located in endoplasmic reticulum, membrane
10. 3-oxodotriacontanoyl-CoA + NADPH + H+ => (3R)-3-hydroxydotriacontanoyl-CoA + NADP+ (EC 1.1.1.330)
   enzyme: 3-oxodotriacontanoyl-CoA reductase [Homo sapiens], encoded by HSD17B12 (Q53GQ0); located in endoplasmic reticulum membrane, endoplasmic reticulum
11. (3R)-3-hydroxydotriacontanoyl-CoA => trans-dotriaconta-2-enoyl-CoA + H2O (EC 4.2.1.134)
   enzyme: enoyl-CoA hydratase (peroxisomal multifunctional enzyme type 2), gene not recorded
12. trans-dotriaconta-2-enoyl-CoA + NADPH + H+ => dotriacontanoyl-CoA + NADP+ (EC 1.3.1.93)
   enzyme: very-long-chain enoyl-CoA reductase, gene not recorded
13. malonyl-CoA + dotriacontanoyl-CoA + H+ => 3-oxotetratriacontanoyl-CoA + CO2 + coenzyme A (EC 2.3.1.199)
   enzyme: 3-oxotetratriacontanoyl-CoA synthase [Homo sapiens], encoded by ELOVL4 (Q9GZR5); located in endoplasmic reticulum, membrane
14. 3-oxotetratriacontanoyl-CoA + NADPH + H+ => (3R)-3-hydroxytetratriacontanoyl-CoA + NADP+ (EC 1.1.1.330)
   enzyme: 3-oxotetratriacontanoyl-CoA reductase [Homo sapiens], encoded by HSD17B12 (Q53GQ0); located in endoplasmic reticulum membrane, endoplasmic reticulum
15. (3R)-3-hydroxytetratriacontanoyl-CoA => trans-tetratriaconta-2-enoyl-CoA + H2O (EC 4.2.1.134)
   enzyme: enoyl-CoA hydratase (peroxisomal multifunctional enzyme type 2), gene not recorded
16. trans-tetratriaconta-2-enoyl-CoA + NADPH + H+ => tetratriacontanoyl-CoA + NADP+ (EC 1.3.1.93)
   enzyme: very-long-chain enoyl-CoA reductase, gene not recorded
17. malonyl-CoA + tetratriacontanoyl-CoA + H+ => 3-oxohexatriacontanoyl-CoA + CO2 + coenzyme A (EC 2.3.1.199)
   enzyme: 3-oxohexatriacontanoyl-CoA synthase [Homo sapiens], encoded by ELOVL4 (Q9GZR5); located in endoplasmic reticulum, membrane
18. 3-oxohexatriacontanoyl-CoA + NADPH + H+ => (3R)-3-hydroxyhexatriacontanoyl-CoA + NADP+ (EC 1.1.1.330)
   enzyme: 3-oxohexatriacontanoyl-CoA reductase [Homo sapiens], encoded by HSD17B12 (Q53GQ0); located in endoplasmic reticulum membrane, endoplasmic reticulum
19. (3R)-3-hydroxyhexatriacontanoyl-CoA => trans-hexatriaconta-2-enoyl-CoA + H2O (EC 4.2.1.134)
   enzyme: enoyl-CoA hydratase (peroxisomal multifunctional enzyme type 2), gene not recorded
20. trans-hexatriaconta-2-enoyl-CoA + NADPH + H+ => hexatriacontanoyl-CoA + NADP+ (EC 1.3.1.93)
   enzyme: very-long-chain enoyl-CoA reductase, gene not recorded

Genes (3): ELOVL4, HSD17B12, TECR

This is the pathway ultra-long-chain fatty acid biosynthesis

Identifier: PWY-8041
Synonyms: hexatriacontanoate biosynthesis; ULCFA biosynthesis
Pathway class: Fatty Acid Biosynthesis
Expected taxonomic range: Metazoa
